6 reactions in ModelSEED biochemistry, ordered through shared intermediates.

1. Isoliquiritigenin => Liquiritigenin
  flavanone lyase (decyclizing), rxn04411; EC 5.5.1.6
2. NADPH + O2 + H+ + Liquiritigenin => H2O + NADP + 2,7,4'-Trihydroxyisoflavanone
  liquiritigenin,NADPH:oxygen oxidoreductase (isoflavanone-forming), rxn07591; EC 1.14.13.136, 1.14.13.86
3. 2,7,4'-Trihydroxyisoflavanone => H2O + H+ + Daidzein
  2,7,4'-trihydroxyisoflavanone hydro-lyase (daidzein-forming), rxn05065; EC 4.2.1.105
4. S-Adenosyl-L-methionine + Daidzein <=> S-Adenosyl-homocysteine + Isoformononetin
  S-adenosyl-L-methionine:hydroxyisoflavone 7-O-methyltransferase, rxn07538; EC 2.1.1.150
5. S-Adenosyl-L-methionine + Isoliquiritigenin <=> S-Adenosyl-homocysteine + H+ + 2'-O-Methylisoliquiritigenin
  S-adenosyl-L-methionine:isoliquiritigenin 2'-O-methyltransferase, rxn05009; EC 2.1.1.154
6. O2 + Liquiritigenin + Reduced flavin <=> H2O + H+ + 2,7,4'-Trihydroxyisoflavanone + Flavin
  unnamed reaction, rxn44918

The MetaCyc pathway above is isoflavonoid biosynthesis I.
Classes: Isoflavonoid Phytoalexin Biosynthesis; Isoflavonoid Biosynthesis; Phytoalexin Biosynthesis; Flavonoid Biosynthesis; Phenylpropanoid Derivative Biosynthesis; Secondary Metabolite Biosynthesis